# HCLS1 (hematopoietic cell-specific Lyn substrate 1)

Organism: Homo sapiens
Source: CollecTRI2
Regulator class: candidate transcription cofactor
Content: signed links from curated resources and from text mining of abstracts (ExTRI2); counts in brackets are statements of an increase or a decrease

Activated targets (8):
- LEF1 (lymphoid enhancer binding factor 1): ExTRI2; PMID 23001182
- CRLS1 (cardiolipin synthase 1): ExTRI2; PMID 16547353, 16716149
- FGR (FGR proto-oncogene, Src family tyrosine kinase): ExTRI2 (2 up, 0 down); PMID 9183008
- GATA1 (GATA binding protein 1): ExTRI2 (2 up, 1 down); PMID 15016648, 20303380
- RAC1 (Rac family small GTPase 1): ExTRI2; PMID 28122813
- KIT (KIT proto-oncogene, receptor tyrosine kinase): ExTRI2; PMID 12907433
- DNTT (DNA nucleotidylexotransferase): ExTRI2; PMID 17854898
- RAP1A (RAP1A, member of RAS oncogene family): ExTRI2; PMID 28122813

Repressed targets (8):
- PTGS2 (prostaglandin-endoperoxide synthase 2): ExTRI2; PMID 38218008
- IL10 (interleukin 10): ExTRI2 (0 up, 2 down); PMID 35286924, 38218008
- IL6 (interleukin 6): ExTRI2; PMID 38218008
- GSR (glutathione-disulfide reductase): ExTRI2; PMID 35286924
- ICAM1 (intercellular adhesion molecule 1): ExTRI2; PMID 35286924
- SELL (selectin L): ExTRI2; PMID 35286924
- NOS2 (nitric oxide synthase 2): ExTRI2; PMID 38218008
- TNF (tumor necrosis factor): ExTRI2; PMID 38218008

Targets with no sign in the literature, given a positive sign by the database's default rules (5):
- G6PD (glucose-6-phosphate dehydrogenase): ExTRI2; PMID 9539108
- MAPK1 (mitogen-activated protein kinase 1): ExTRI2; PMID 19012179
- PLCG1 (phospholipase C gamma 1): ExTRI2; PMID 19917685
- RAG2 (recombination activating 2): ExTRI2; PMID 12097391
- TP53 (tumor protein p53): ExTRI2; PMID 24244623
